Left side:
- (S)-eriodictyol [eriodictyol]: CHEBI:28412; formula C15H12O6, charge 0; SMILES O=C1C[C@@H](c2ccc(O)c(O)c2)Oc2cc(O)cc(O)c21
- reduced [NADPH--hemoprotein reductase]: GENERIC:11964; reactive part FMNH2 (CHEBI:57618)
- O2 [dioxygen]: CHEBI:15379; formula O2, charge 0; SMILES O=O
Right side:
- (2S)-2-hydroxyeriodictyol: CHEBI:141995; formula C15H12O7, charge 0; SMILES O=C1C[C@@](O)(c2ccc(O)c(O)c2)Oc2cc(O)cc(O)c21
- oxidized [NADPH--hemoprotein reductase]: GENERIC:11965; reactive part FMN (CHEBI:58210)
- H2O [water]: CHEBI:15377; formula H2O, charge 0; SMILES O
- H(+) [hydron]: CHEBI:15378; formula H, charge 1; SMILES [H+]
Reaction SMILES (left to right): O=C1C[C@@H](C2=CC=C(O)C(O)=C2)OC2=CC(O)=CC(O)=C12.CC1=C(C)C=C2C(=C1)NC1=C(NC(=O)NC1=O)N2C[C@H](O)[C@H](O)[C@H](O)COP(=O)([O-])[O-].O=O>>O=C1C[C@@](O)(C2=CC(O)=C(O)C=C2)OC2=C1C(O)=CC(O)=C2.CC1=C(C)C=C2C(=C1)/N=C1/C(=O)[N-]C(=O)N=C1N2C[C@H](O)[C@H](O)[C@H](O)COP(=O)([O-])[O-].[H]O[H].[H+]
Status: approved, chemically balanced.

Enzymes curated in Swiss-Prot (1 proteins, 1 organisms):
- Oryza sativa subsp. japonica (Rice): CYP93G2, Cytochrome P450 93G2 (Q5VRI5; physiological direction left-to-right; experimental; PMID:20647377)

Literature: PMID:20647377, PMID:9708921

These participants make up RHEA:57596: (S)-eriodictyol + reduced [NADPH--hemoprotein reductase] + O2 = (2S)-2-hydroxyeriodictyol + oxidized [NADPH--hemoprotein reductase] + H2O + H(+)
Gene Ontology function: GO:0033771 flavanone 2-hydroxylase activity
Cross-references: MetaCyc RXN-14077
Specific form of: a flavanone + reduced [NADPH--hemoprotein reductase] + O2 = a 2-hydroxyflavanone + oxidized [NADPH--hemoprotein reductase] + H2O + H(+) (RHEA:57584)
